NAD biosynthesis III

Organism: Mycoplasma genitalium G37
Source: MgenCyc 16.0

Identifier: NAD_BIOSYNTHESIS_III
Pathway class: Pathway
